MNXR167446: reaction in the MetaNetX namespace

Reaction: 1,2,3-tri-(9Z-octadecenoyl)-glycerol + glycerol = 1-(9Z-octadecenoyl)-glycerol + 1,2-di-(9Z-octadecenoyl)-glycerol
Mass and charge balanced.

The same reaction in each source database:
- Rhea 38327: 1-(9Z-octadecenoyl)-glycerol + 1,2-di-(9Z-octadecenoyl)-glycerol = 1,2,3-tri-(9Z-octadecenoyl)-glycerol + glycerol
